Pathway figure: Fungal-fungal interaction between Sanghuangporus vaninii and its endophytic Fusarium solani rewires host secondary metabolism to boost bioactive metabolite production
Paper: Fungal-fungal interaction between Sanghuangporus vaninii and its endophytic Fusarium solani rewires host secondary metabolism to boost bioactive metabolite production. Yanjun Ma, et al. Microb Cell Fact. 2026;25(NA). PMC13214342, F12

Caption: F. solani MF20 modulates flavonoid metabolism in S. vaninii MF5. a Putative flavonoid biosynthesis pathway in Sanghuangporus showing key genes and significantly altered flavonoid metabolites. Red and blue denote up- and down-regulation, respectively (|log2FC| ≥ 1, adjusted p < 0.05 for genes; VIP > 1, p < 0.05, |FC| > 1 for metabolites). Transcriptomic and metabolomic data were obtained from six biological replicates per group. b Correlation network analysis between significantly altered flavonoids and all DEGs. Node color and size represent log2FC and connectivity, respectively. Edge color indicates Spearman correlation coefficient (red: positive; green: negative)
